The 6TMS Lysyl tRNA synthetase (LysS) Family (TC 9.B.111)

Transporter Classification Database family. Class 9: Incompletely Characterized Transport Systems; subclass 9.B: Putative transport proteins. Superfamily: Major Facilitator (MFS) Superfamily. 5 transport systems.

9.B.111.1.1  Lysyl tRNA synthetase of 601 aas and 7 or 8 putative TMSs in an apparent 6 + 1 TMS arrangement, possibly with an additional C-terminal TMS, LysS (shows sequence similarity to MFS permease-like proteins with TC#s 4.H.1 and 2.A.1.3.9).
  Example: Bacteria Actinobacteria LysSl of Streptomyces coelicolor (Q9X8H7)
  PMIDs: 12000953

9.B.111.1.2  Lysyl tRNA synthetase, LysS2 (shows extensive sequence similarity to MFS permease-like proteins with TC#s 4.H.1.1.
  Example: Bacteria Actinobacteria LysS2 of Streptomyces coelicolor (O69916)
  PMIDs: 12000953

9.B.111.1.3  DUF2156 domain-containing protein of 608 aas and 6 putative N-terminal TMSs, possibly followed by more, including one at the C-terminus.
  Example: Bacteria Actinobacteria DUF2156 protein of Kitasatospora cheerisanensis

9.B.111.1.4  DUF2156 domain-containing protein of 584 aas and 7 N-terminal TMSs.
  Example: Bacteria Actinobacteria DUF2156 of Frankia coriariae

9.B.111.1.5  Lysine-tRNA ligase of 909 aas and 6 central putatve TMSs (residues 401 to 560) with a C-terminal ligase domain. The transmembrane domain of this protein shows poor sequence similarity with other members of this family and with MFS porters.
  Example: Bacteria Actinobacteria tRNA ligase of Solirubrobacter pauli